YH 439
Rattus norvegicus, Comparative Toxicogenomics Database, MeSH C098009

YH 439 results in decreased expression of mRNA:
- Cyp2e1 (PMID 11562448)

Interactions in context:
- YH 439 inhibits the reaction [Acetaminophen results in increased phosphorylation of and results in increased activity of CYP2E1 protein] (PMID 11562448)
- YH 439 results in decreased expression of and results in decreased activity of CYP2E1 protein (PMID 11562448)

Effects on cell and tissue processes:
- YH 439 inhibits the reaction [Acetaminophen results in increased apoptotic process], in Neuroglia, Cell Line, Tumor (PMID 11562448)
